Gria4 (MGI:MGI:95811)
Organism: Mus musculus
Type: Gene Ontology causal activity model

Annotated activities:
- Gria4 has protein binding; input Dlg4 [physical interaction: PMID 15883194]
- Gria4 has protein binding; input Gria2 [physical interaction: PMID 15883194]
- Gria4 has protein binding; input Gria1 [physical interaction: PMID 15883194]
Other statements:
- Gria4 (located in synapse (part of hippocampus)) [direct assay: PMID 22632720]
- Gria4 (part of AMPA glutamate receptor complex (part of brain)) [direct assay: PMID 15883194]
- Gria4 (part of AMPA glutamate receptor complex) [direct assay: PMID 22632720]